Wnt/Ca2+ signaling pathway, created in BioRender
Wnt/Ca2+ signaling: Dichotomous roles in regulating tumor progress (Review). Licong Jing, et al. Oncol Lett. 2025 Aug;30(2). PMC12215251, F1

Schematic diagram of the Wnt/Ca2+ signaling pathway, created in BioRender. Jing, L. (2025) https://BioRender.com/t20q988. The Wnt/Ca2+ pathway is primarily activated by Wnt5a and Wnt11 ligands, which bind to the FZD receptor on the cell membrane. This interaction triggers the activation of G proteins and the FZD adapter protein Dvl, which mediates the activation of PLC. PLC then cleaves PIP2 into IP3 and DAG. Subsequently, IP3 binds to InsP3R on the ER membrane, causing the release of Ca2+ from the ER. In response to the decreased Ca2+ levels in the ER, STIM1 proteins on the ER membrane activate the Orai protein in the PM. The Orai protein tetramerizes to form the CRAC channel, which mediates the influx of extracellular Ca2+ into the cytoplasm. The increased cytoplasmic Ca2+ primarily regulates three distinct pathways: i) With DAG, it activates PKC, further stimulating CDC42, inducing actin polymerization and promoting cell polarization and migration. This pathway also cascades through the Wnt/PCP pathway; ii) it activates CaMKII, stimulating TAK1, which then activates NLK to phosphorylate TCF, inhibiting the β-catenin/TCF complex and blocking gene transcription; and iii) it activates CaN, phosphorylating NFAT and promoting downstream gene transcription. FZD, frizzled; G protein, heterotrimeric guanine nucleotide-binding protein; Dvl, disheveled; PLC, phospholipase C; PIP2, phosphatidylinositol 4,5-bisphosphate; IP3, inositol 1,4,5-trisphosphate; DAG, diacylglycerol; InsP3R, inositol 1,4,5-trisphosphate receptors; ER, endoplasmic reticulum; STIM1, stromal interaction molecule 1; PM, plasma membrane; CRAC, calcium release-activated calcium; CDC42, cell division cycle 42; Wnt/PCP, Wnt/planar cell polarity; CaMKII, calmodulin-dependent protein kinase II; TAK1, transforming growth factor-β-activated kinase 1; NLK, Nemo-like kinase;NFAT, nuclear factor of activated T cells; TCF, T Cell Factor; CaN, calcineurin; NFAT, nuclear factor of activated T cells

Possible Homo sapiens genes, matched automatically to the figure's text: ORAI1, STIM1, NLK, CDC42, CTNNB1
